Nme2 (MGI:MGI:97356)
GO-CAM causal activity model. Organism: Mus musculus.

Other statements:
- Nme2 (located in mitochondrion (part of brain)) [PMID 14651853]
- Nme2 (located in mitochondrion (part of heart)) [PMID 14651853]
- Nme2 (located in mitochondrion (part of liver)) [PMID 14651853]
- Nme2 (located in mitochondrion (part of metanephros)) [PMID 14651853]
- Nme2 (located in mitochondrion) [PMID 18614015]